3-methylbenzaldehyde
Rattus norvegicus, Comparative Toxicogenomics Database, MeSH C093383

3-methylbenzaldehyde results in decreased activity of protein:
- Cyp2b1, Cyp2e1 (PMID 12791539)

3-methylbenzaldehyde affects the activity of protein:
- Cyp4b1 (PMID 12791539)
